OR52A5 (Homo sapiens): relations recorded in Comparative Toxicogenomics Database
Pathway Commons computed the links between genes from records about chemicals. Many just mean that two genes share a chemical or a treatment in the cited papers.

OR52A5 is affected by CGP 52608 [PMID 28238834]; rotenone [PMID 29955902].
OR52A5 is in a complex with RORA.